N/A, Liver Steatosis
Key event 345, AOP-Wiki

Level of organisation: Organ
Organ: liver
Component: object fatty liver (D005234), action occurrence

Part of:
- LXR activation leading to hepatic steatosis (AOP 34, as adverse outcome)